MNXR179651: R_Bc4

Reaction: Starch_biomass [side 1] = Starch [side 2]
Not balanced or not checked. Transport between compartments.

The same reaction in each source database:
- ModelSEED rxn31111 (R_Bc4): Starch [inside] = Starch_biomass [outside]
